fexofenadine
Type: chemical
Organism: Homo sapiens
Identifier: CHEBI:5050

Targets:
fexofenadine (chemical) down-regulates the activity of HRH1 by chemical inhibition. PMID 18446005, PMID 19660947